Pathway figure: Inhibition of protein translocation at the endoplasmic reticulum promotes activation of the unfolded protein response
Paper: Inhibition of protein translocation at the endoplasmic reticulum promotes activation of the unfolded protein response. Craig McKibbin, et al. Biochem J. 2012 Mar 15;442(Pt 3):639-648. PMC3286858, F6
Candidate Homo sapiens genes, from OCR of the figure and alias matching: PSEN2, TFF1, TAS2R64P, DCDC2, SNRPB

Caption: Proteins possessing an ER signal sequence are targeted to the ER and translocated through the Sec61 translocon (1). Properly folded proteins exit the ER and move along the secretory pathway. Misfolded proteins are retained by the ER quality control machinery (ER-QC) (2), handed over to the retrotranslocation machinery, polyubiquitinated and retrotranslocated (2). The retrotranslocated protein is deubiquitinated and deglycosylated (3) before being degraded by the proteasome. Accumulation of misfolded proteins in the ER lumen activates UPR signalling. ESI inhibits translocation of proteins across the ER membrane, leading to the production of non-translocated proteins (NTP) at the cytosolic face of the ER membrane. These aberrant species are degraded by the UPS and also activate the UPR through an unknown mechanism. ESI may also inhibit one or more steps of the ERAD pathway, including retrotranslocation or deubiquitination. Also shown are the points of action of CHX, PS2 and NSC687852 (NSC), a deubiquitinase inhibitor that induces accumulation of polyubiquitin in cells [].
